MTMR14 (myotubularin related protein 14)
Signalling relations curated in SPIKE. Organism: Homo sapiens.

- Downstream: MTMR14 inhibits (-) PI3P by dephosphorylation [Vergne 2009, PMID 19590496]
- Downstream: MTMR14 inhibits (-) PIP3 by dephosphorylation [Vergne 2009, PMID 19590496]
- Interacts with: Isolation Membrane [PMID 19590496]; Autophagosome [PMID 19590496]